Reaction: H2O2 + 2,2'-Azino-bis(3-ethylbenzthiazoline-6-sulfonic acid) <-> 2 H2O + Oxidized 2,2'-azino-bis(3-ethylbenzthiazoline-6-sulfonic acid) (SABIO-RK)

Agrocybe aegerita: unspecific peroxygenase (EC 1.11.2.1), APO1 (B9W4V6). Source: Novel haloperoxidase from the agaric basidiomycete Agrocybe aegerita oxidizes aryl alcohols and aldehydes (PMID 15294788).
  2,2'-Azino-bis(3-ethylbenzthiazoline-6-sulfonic acid) + H2O2 => Oxidized 2,2'-azino-bis(3-ethylbenzthiazoline-6-sulfonic acid) + H2O; pH 4.5; Km(2,2'-Azino-bis(3-ethylbenzthiazoline-6-sulfonic acid)) 3.7e-05 M, kcat/Km(2,2'-Azino-bis(3-ethylbenzthiazoline-6-sulfonic acid)) 7.67e+06 M^-1 s^-1, concentration(H2O2) 0.002 M, kcat 283 s^-1
Amycolatopsis sp.: Peroxidase (EC 1.11.1), dyp2 (K7N5M8). Source: Identification and characterization of a multifunctional dye peroxidase from a lignin-reactive bacterium (PMID 23054399).
  H2O2 + 2,2'-Azino-bis(3-ethylbenzthiazoline-6-sulfonic acid) => H2O + Oxidized 2,2'-azino-bis(3-ethylbenzthiazoline-6-sulfonic acid); rate law Michaelis-Menten; recombinant; pH 4.5, 25 °C; kcat/Km(2,2'-Azino-bis(3-ethylbenzthiazoline-6-sulfonic acid)) 6.6e+06 ± 9e+05 M^-1 s^-1, concentration(2,2'-Azino-bis(3-ethylbenzthiazoline-6-sulfonic acid)) 2.5e-06 to 0.0025 M, Km(2,2'-Azino-bis(3-ethylbenzthiazoline-6-sulfonic acid)) 1.3e-05 ± 2e-06 M, kcat 87 ± 2 s^-1, concentration(unknown compound) 2.3e-09 M, concentration(H2O2) 0.0005 M
Armoracia rusticana: peroxidase (EC 1.11.1.7), PRXC1A (P00433). Source: Reactivity of horseradish peroxidase compound II toward substrates: kinetic evidence for a two-step mechanism (PMID 11052672).
  H2O2 + 2,2'-Azino-bis(3-ethylbenzthiazoline-6-sulfonic acid) => H2O + Oxidized 2,2'-azino-bis(3-ethylbenzthiazoline-6-sulfonic acid); rate law Michaelis-Menten; 25 °C; Km(2,2'-Azino-bis(3-ethylbenzthiazoline-6-sulfonic acid)) 0.00064 ± 8e-05 M, concentration(2,2'-Azino-bis(3-ethylbenzthiazoline-6-sulfonic acid)) 0 to 0.002 M, rate const. 1.7e+07 M^-1 s^-1, kcat 45.5 ± 2 s^-1, concentration(unknown compound) 2e-09 M, rate const. 7.02e+04 ± 4200 M^-1 s^-1, concentration(H2O2) 0.0002 M
  2,2'-Azino-bis(3-ethylbenzthiazoline-6-sulfonic acid) + H2O2 => H2O + Oxidized 2,2'-azino-bis(3-ethylbenzthiazoline-6-sulfonic acid); rate law Michaelis-Menten; 25 °C; concentration(H2O2) 0.0002 M, concentration(2,2'-Azino-bis(3-ethylbenzthiazoline-6-sulfonic acid)) 0 to 0.002 M, rate const. 1.7e+07 M^-1 s^-1, Km(2,2'-Azino-bis(3-ethylbenzthiazoline-6-sulfonic acid)) 0.00064 ± 8e-05 M, rate const. 6.7e+04 ± 8100 M^-1 s^-1, concentration(unknown compound) 2e-09 M, kcat 45.3 ± 1.8 s^-1
Armoracia rusticana: peroxidase (EC 1.11.1.7), PRXC1B (P15232), PRXC1A (P00433), PRXC3 (P17180), PRXC2 (P17179), HRPN (Q42517), HRPA2 (P80679), HRPE5 (P59121). Source: Critical role of Ca2+ ions in the reaction mechanism of Euphorbia characias peroxidase (PMID 12873152).
  2,2'-Azino-bis(3-ethylbenzthiazoline-6-sulfonic acid) + H2O2 => Oxidized 2,2'-azino-bis(3-ethylbenzthiazoline-6-sulfonic acid) + H2O; rate law Michaelis-Menten; pH 5.75, 25 °C; Km(H2O2) 0.00022 ± 4e-06 M, Km(2,2'-Azino-bis(3-ethylbenzthiazoline-6-sulfonic acid)) 0.00088 ± 9.2e-05 M, concentration(H2O2) 0.025 M, concentration(2,2'-Azino-bis(3-ethylbenzthiazoline-6-sulfonic acid)) 0.01 M, kcat/Km(H2O2) 4.045e+07 M^-1 s^-1, kcat/Km(2,2'-Azino-bis(3-ethylbenzthiazoline-6-sulfonic acid)) 1.01e+06 M^-1 s^-1, kcat 890 ± 98 s^-1
Armoracia rusticana: peroxidase (EC 1.11.1.7), PRXC1B (P15232), PRXC2 (P17179), PRXC1A (P00433), PRXC3 (P17180), PRXC1C (P15233). Source: Role of arginine 38 in horseradish peroxidase. A critical residue for substrate binding and catalysis (PMID 8626735).
  H2O2 + 2,2'-Azino-bis(3-ethylbenzthiazoline-6-sulfonic acid) => Oxidized 2,2'-azino-bis(3-ethylbenzthiazoline-6-sulfonic acid) + H2O
  values for wildtype, pH 7.0, 25.0 °C: Km(2,2'-Azino-bis(3-ethylbenzthiazoline-6-sulfonic acid)) 0.0051 M, Km(H2O2) 1.15e-05 M, Km(H2O2) 1.36e-05 M, Km(2,2'-Azino-bis(3-ethylbenzthiazoline-6-sulfonic acid)) 0.0038 M, kcat(2,2'-Azino-bis(3-ethylbenzthiazoline-6-sulfonic acid)) 52.5 s^-1, kcat(H2O2) 52.5 s^-1, kcat(H2O2) 57.3 s^-1, kcat(2,2'-Azino-bis(3-ethylbenzthiazoline-6-sulfonic acid)) 57.3 s^-1
  values for mutant R38L, pH 7.0, 25.0 °C: Km(H2O2) 0.0082 M, Km(2,2'-Azino-bis(3-ethylbenzthiazoline-6-sulfonic acid)) 0.0108 M, kcat(H2O2) 28.8 s^-1, kcat(2,2'-Azino-bis(3-ethylbenzthiazoline-6-sulfonic acid)) 28.8 s^-1
Armoracia rusticana: peroxidase (EC 1.11.1.7), PRXC1C (P15233), PRXC1B (P15232), PRXC1A (P00433), PRXC2 (P17179), PRXC3 (P17180). Source: Role of arginine 38 in horseradish peroxidase. A critical residue for substrate binding and catalysis (PMID 8626735).
  2,2'-Azino-bis(3-ethylbenzthiazoline-6-sulfonic acid) + H2O2 => Oxidized 2,2'-azino-bis(3-ethylbenzthiazoline-6-sulfonic acid) + H2O; pH 7, 25 °C; concentration(unknown compound) 0 to 2e-06 M, Km(2,2'-Azino-bis(3-ethylbenzthiazoline-6-sulfonic acid)) 0.0051 ± 0.0012 M, Km(H2O2) 1.15e-05 ± 1.1e-06 M, concentration(H2O2) 0 to 4e-06 M, kcat 52.5 ± 3.9 s^-1
Armoracia rusticana: peroxidase (EC 1.11.1.7), PRXC3 (P17180), PRXC1C (P15233), PRXC1A (P00433), PRXC2 (P17179), PRXC1B (P15232). Source: Role of arginine 38 in horseradish peroxidase. A critical residue for substrate binding and catalysis (PMID 8626735).
  H2O2 + 2,2'-Azino-bis(3-ethylbenzthiazoline-6-sulfonic acid) => Oxidized 2,2'-azino-bis(3-ethylbenzthiazoline-6-sulfonic acid) + H2O; recombinant; pH 7, 25 °C; Km(2,2'-Azino-bis(3-ethylbenzthiazoline-6-sulfonic acid)) 0.0038 ± 0.0012 M, concentration(unknown compound) 0 to 2e-06 M, concentration(H2O2) 0 to 4e-06 M, Km(H2O2) 1.36e-05 ± 2e-06 M, kcat 57.3 ± 1.8 s^-1
Bjerkandera adusta: lignin peroxidase (EC 1.11.1.14). Source: A study on reducing substrates of manganese-oxidizing peroxidases from Pleurotus eryngii and Bjerkandera adusta (PMID 9654123).
  2,2'-Azino-bis(3-ethylbenzthiazoline-6-sulfonic acid) + H2O2 => H2O + Oxidized 2,2'-azino-bis(3-ethylbenzthiazoline-6-sulfonic acid)
Bjerkandera adusta: versatile peroxidase (EC 1.11.1.16). Source: A study on reducing substrates of manganese-oxidizing peroxidases from Pleurotus eryngii and Bjerkandera adusta (PMID 9654123).
  H2O2 + 2,2'-Azino-bis(3-ethylbenzthiazoline-6-sulfonic acid) => Oxidized 2,2'-azino-bis(3-ethylbenzthiazoline-6-sulfonic acid) + H2O; rate law Sigmoidal; pH 3.5; Km(2,2'-Azino-bis(3-ethylbenzthiazoline-6-sulfonic acid)) 2e-06 M, concentration(H2O2) 0.0001 M, Vmax 0.001667 mol s^-1 g^-1, Km(2,2'-Azino-bis(3-ethylbenzthiazoline-6-sulfonic acid)) 0.0016 M, concentration(2,2'-Azino-bis(3-ethylbenzthiazoline-6-sulfonic acid)) 0 to 0.01 M, Vmax 0.0004167 mol s^-1 g^-1
Burkholderia pseudomallei: peroxidase (EC 1.11.1.7).
  2,2'-Azino-bis(3-ethylbenzthiazoline-6-sulfonic acid) + H2O2 => Oxidized 2,2'-azino-bis(3-ethylbenzthiazoline-6-sulfonic acid) + H2O; recombinant; pH 4.5, 25 °C; Vmax 18.05 ± 0.4833 mol s^-1 mol^-1, kcat 10.1 ± 0.27 s^-1, concentration(unknown compound) 1.2e-06 M, concentration(2,2'-Azino-bis(3-ethylbenzthiazoline-6-sulfonic acid)) 0 to 0.0003 M, concentration(H2O2) 0.0025 M, kcat/Km(2,2'-Azino-bis(3-ethylbenzthiazoline-6-sulfonic acid)) 3.1e+04 M^-1 s^-1, Km(2,2'-Azino-bis(3-ethylbenzthiazoline-6-sulfonic acid)) 0.00033 ± 3e-05 M
Coprinus radians: unspecific peroxygenase (EC 1.11.2.1).
  H2O2 + 2,2'-Azino-bis(3-ethylbenzthiazoline-6-sulfonic acid) => H2O + Oxidized 2,2'-azino-bis(3-ethylbenzthiazoline-6-sulfonic acid); rate law Michaelis-Menten; pH 4.5; kcat/Km(2,2'-Azino-bis(3-ethylbenzthiazoline-6-sulfonic acid)) 2.51e+06 M^-1 s^-1, kcat 123 s^-1, Km(2,2'-Azino-bis(3-ethylbenzthiazoline-6-sulfonic acid)) 4.9e-05 M
Euphorbia characias: peroxidase (EC 1.11.1.7), Q6PQF2. Source: Critical role of Ca2+ ions in the reaction mechanism of Euphorbia characias peroxidase (PMID 12873152).
  2,2'-Azino-bis(3-ethylbenzthiazoline-6-sulfonic acid) + H2O2 => H2O + Oxidized 2,2'-azino-bis(3-ethylbenzthiazoline-6-sulfonic acid); inhibited by Cyanide, Ca2+; rate law Michaelis-Menten; pH 5.75, 25 °C; kcat/Km(2,2'-Azino-bis(3-ethylbenzthiazoline-6-sulfonic acid)) 3.09e+07 M^-1 s^-1, Km(2,2'-Azino-bis(3-ethylbenzthiazoline-6-sulfonic acid)) 0.00033 ± 3e-05 M, kcat 1.02e+04 ± 936 s^-1, kcat/Km(H2O2) 3.77e+07 M^-1 s^-1, Ki(Cyanide) 1e-06 M, Km(H2O2) 0.00027 ± 3.2e-05 M, concentration(H2O2) 0.025 M, concentration(2,2'-Azino-bis(3-ethylbenzthiazoline-6-sulfonic acid)) 0.01 M, Kd(Ca2+) 0.0035 M, concentration(Ca2+) 0.01 M
  2,2'-Azino-bis(3-ethylbenzthiazoline-6-sulfonic acid) + H2O2 => H2O + Oxidized 2,2'-azino-bis(3-ethylbenzthiazoline-6-sulfonic acid); inhibited by Cyanide; rate law Michaelis-Menten; pH 5.75, 25 °C; kcat/Km(H2O2) 3.9e+04 M^-1 s^-1, concentration(H2O2) 0.025 M, Km(H2O2) 0.0026 ± 0.00037 M, kcat/Km(2,2'-Azino-bis(3-ethylbenzthiazoline-6-sulfonic acid)) 9.3e+04 M^-1 s^-1, concentration(2,2'-Azino-bis(3-ethylbenzthiazoline-6-sulfonic acid)) 0.01 M, kcat 102 ± 14 s^-1, Ki(Cyanide) 6e-06 M, Km(2,2'-Azino-bis(3-ethylbenzthiazoline-6-sulfonic acid)) 0.0011 ± 0.00012 M
  H2O2 + 2,2'-Azino-bis(3-ethylbenzthiazoline-6-sulfonic acid) => H2O + Oxidized 2,2'-azino-bis(3-ethylbenzthiazoline-6-sulfonic acid); inhibited by Cyanide; rate law Competitive inhibition; pH 7, 25 °C; Ki(Cyanide) 2e-06 M
Pleurotus eryngii: versatile peroxidase (EC 1.11.1.16), vpl2 (O94753). Source: NMR study of manganese(II) binding by a new versatile peroxidase from the white-rot fungus Pleurotus eryngii (PMID 12884090).
  2,2'-Azino-bis(3-ethylbenzthiazoline-6-sulfonic acid) + H2O2 => H2O + Oxidized 2,2'-azino-bis(3-ethylbenzthiazoline-6-sulfonic acid); rate law Michaelis-Menten; recombinant; pH 3.5, 22 °C; kcat/Km(2,2'-Azino-bis(3-ethylbenzthiazoline-6-sulfonic acid)) 9.4e+06 ± 8e+05 M^-1 s^-1, concentration(2,2'-Azino-bis(3-ethylbenzthiazoline-6-sulfonic acid)) 0 to 0.0001 M, Km(2,2'-Azino-bis(3-ethylbenzthiazoline-6-sulfonic acid)) 3.2e-06 ± 3e-07 M, concentration(H2O2) 0.0001 M
  H2O2 + 2,2'-Azino-bis(3-ethylbenzthiazoline-6-sulfonic acid) => Oxidized 2,2'-azino-bis(3-ethylbenzthiazoline-6-sulfonic acid) + H2O
Pleurotus eryngii: versatile peroxidase (EC 1.11.1.16), vpl2 (O94753). Source: A study on reducing substrates of manganese-oxidizing peroxidases from Pleurotus eryngii and Bjerkandera adusta (PMID 9654123).
  H2O2 + 2,2'-Azino-bis(3-ethylbenzthiazoline-6-sulfonic acid) => H2O + Oxidized 2,2'-azino-bis(3-ethylbenzthiazoline-6-sulfonic acid); rate law Sigmoidal; pH 3.5; Vmax 0.001667 mol s^-1 g^-1, Km(2,2'-Azino-bis(3-ethylbenzthiazoline-6-sulfonic acid)) 0.0016 M, Vmax 0.00065 mol s^-1 g^-1, Km(2,2'-Azino-bis(3-ethylbenzthiazoline-6-sulfonic acid)) 3e-06 M, concentration(2,2'-Azino-bis(3-ethylbenzthiazoline-6-sulfonic acid)) 0 to 0.01 M, concentration(H2O2) 0.0001 M